Pathway: glycolysis
Organism: Brucella abortus (strain 2308)

Class: Carbohydrate degradation

Sub-pathway: D-glyceraldehyde 3-phosphate and glycerone phosphate from D-glucose
Step 2 of 4: Glucose-6-phosphate isomerase, gene pgi (BAB1_0316), UniProt Q2YPF3, EC 5.3.1.9
  alpha-D-glucose 6-phosphate = beta-D-fructose 6-phosphate [RHEA:11816]
  Location: Cytoplasm
  Evidence for the pathway: by sequence model

Sub-pathway: pyruvate from D-glyceraldehyde 3-phosphate
Step 3 of 5: 2,3-bisphosphoglycerate-dependent phosphoglycerate mutase, gene gpmA (BAB2_1013), UniProt Q2YJN6, EC 5.4.2.11
  (2R)-2-phosphoglycerate = (2R)-3-phosphoglycerate [RHEA:15901]
  Evidence for the pathway: by sequence model
Step 4 of 5: Enolase, gene eno (BAB1_1155), UniProt Q2YPV0, EC 4.2.1.11
  (2R)-2-phosphoglycerate = phosphoenolpyruvate + H2O [RHEA:10164]
  Cofactors: Mg(2+)
  Location: Cytoplasm. Secreted. Cell surface
  Function: Catalyzes the reversible conversion of 2-phosphoglycerate (2-PG) into phosphoenolpyruvate (PEP). It is essential for the degradation of carbohydrates via glycolysis.
  Evidence for the pathway: by sequence model
